Reaction: H2O + 5'-D-Valyl-gemcitabine <-> D-Valine + Gemcitabine (SABIO-RK)

Sus scrofa: carboxylesterase (EC 3.1.1.1), Q29550. Source: Nucleoside ester prodrug substrate specificity of liver carboxylesterase (PMID 16223870).
  H2O + 5'-D-Valyl-gemcitabine => D-Valine + Gemcitabine; tissue liver; pH 7.4, 37 °C; Km(5'-D-Valyl-gemcitabine) 0.00116 ± 7e-05 M, concentration(unknown compound) 0.044 mg/ml, kcat 0.008333 ± 0.001667 s^-1, Vmax 2.167e-06 ± 0 mol s^-1 g^-1, kcat/Km(5'-D-Valyl-gemcitabine) 8.333 M^-1 s^-1, concentration(5'-D-Valyl-gemcitabine) 7.8e-05 to 0.005 M